HEM2 (SGD:S000003008)
GO-CAM causal activity model. Organism: Saccharomyces cerevisiae S288C.

Annotated activities:
- HEM2 acts in heme biosynthetic process [PMID 14559249]
- HEM2 has porphobilinogen synthase activity [PMID 2204246]
- HEM2 has zinc ion binding [PMID 8973546]
Other statements:
- HEM2 (located in cytoplasm) [PMID 14562095]
- HEM2 (located in nucleus) [PMID 14562095]